Caption: Molecular response in the glycolysis/gluconeogenesis pathway of Synechococcus sp. GFB01 cultured in BG-11 and BG-1110%N. In orange are enzymes expressed in both conditions, and in dark green BG-11 exclusive proteins. Proteins EC: 1.2.1.12 and EC: 1.2.1.59 were detected as five sequences not shared by the two conditions tested, three in BG-11. Image based on the KEGG database.
Paper: Glucosidase Inhibitors Screening in Microalgae and Cyanobacteria Isolated from the Amazon and Proteomic Analysis of Inhibitor Producing Synechococcus sp. GFB01. Diana Gomes Gradíssimo, et al. Microorganisms. 2021 Aug;9(8):1593. PMC8402191, F7
Pathway figure: Glucosidase Inhibitors Screening in Microalgae and Cyanobacteria Isolated from the Amazon and Proteomic Analysis of Inhibitor Producing Synechococcus sp. GFB01
